HSPA8: pathway-derived functional interactions
Reactome functional interaction network. Organism: Homo sapiens.

HSPA8 acts on [catalysis, same complex, shared input] C9ORF78, CACTIN, CASC3, CPLX1, CWC25, CWF19L2, DDX41, DHX35, DHX38, DHX8, FAM32A, FAM50A, GCFC2, GPATCH1, LENG1, MAGOH, MAGOHB, NKAP, NSRP1, PPIG, PPIL4, PPWD1, PRKRIP1, PRPF18, RBM8A, RIMS1, SDE2, SLU7, SNAP25, STEEP1, STX1A, STXBP1, SYF2, TFIP11, UPF3B, WDR70, YJU2.
HSPA8 acts on and is acted on by [activation, catalysis, same complex, shared input] DNAJA1, DNAJA2, DNAJA4.
HSPA8 acts on and is acted on by [catalysis, same complex, shared input] DHX15.
HSPA8 inhibits (-) [inhibition] GPR37, PRKN, SMAD2, SMAD3, SMAD4, SNCA, STUB1.
HSPA8 inhibits (-) and is acted on by [activation, catalysis, inhibition] CREBBP, EP300.
HSPA8 inhibits (-) and is acted on by [activation, inhibition] ILF3, PRKRA.
HSPA8 is acted on by [activation, same complex, shared input] EIF2AK2.
HSPA8 is acted on by [activation, same complex] CITED1.
HSPA8 is acted on by [activation] CHMP2A, CHMP2B, CHMP3, CHMP4A, CHMP4B, CHMP4C, CHMP6, CHMP7, MVB12A, MVB12B, RPS19BP1, TSG101, UBAP1, VPS28, VPS37A, VPS37B, VPS37C, VPS37D.
HSPA8 is acted on by [catalysis, same complex, shared input] ACIN1, ALYREF, BUD13, CDC40, CHERP, DDX23, DDX39B, DDX42, DDX46, DDX5, DHX9, EFTUD2, FUS, GTF2F1, GTF2F2, HNRNPA1, HNRNPA2B1, HNRNPA3, HNRNPC, HNRNPD, HNRNPF, HNRNPH1, HNRNPH2, HNRNPK, HNRNPL, HNRNPM, HNRNPR, HNRNPU, MFAP1, MTREX, NCBP1, NCBP2, PCBP1, PCBP2, PHF5A, PNN, POLR2A, POLR2B, POLR2C, POLR2D, POLR2E, POLR2F, POLR2G, POLR2H, POLR2I, POLR2J, POLR2K, POLR2L, PQBP1, PRKAA2, PRPF6, PRPF8, PTBP1, PUF60, RBM10, RBM17, RBMX, RBMX2, RNPS1, SAP18, SF3A1, SF3A2, SF3A3, SF3B1, SF3B2, SF3B3, SF3B4, SF3B5, SF3B6, SMNDC1, SNIP1, SNRNP200, SNRNP40, SNRPA1, SNRPB, SNRPB2, SNRPD1, SNRPD2, SNRPD3, SNRPE, SNRPF, SNRPG, SNRPN, SRRM1, SRRM2, SRRT, SRSF1, SRSF10, SRSF11, SRSF12, SRSF2, SRSF3, SRSF4, SRSF5, SRSF6, SRSF7, SRSF8, SRSF9, TRA2B, TXNL4A, U2AF1, U2AF1L4, U2AF2, U2SURP, WBP11, YBX1.
HSPA8 is acted on by [catalysis, shared input] IK, PRPF38A, SMU1, TCERG1, UBL5, WBP4, ZMAT2.
HSPA8 is acted on by [catalysis] METTL21A, PRKAB1, PRKAB2, PRKAG1, PRKAG2, PRKAG3.
HSPA8 is acted on by [expression control, same complex, shared input] HSF1.
HSPA8 is acted on by [expression control] CTCF, SP1, TFAP2A.
HSPA8 is functionally linked, without direction, to [same complex, same reaction] HSPA1B.
HSPA8 is functionally linked, without direction, to [same complex, shared input] AAK1, ACTR2, ACTR3, ADRB2, AGFG1, AMPH, AP2A1, AP2A2, AP2B1, AP2M1, AP2S1, APOB, AQR, AREG, ARL13B, ARPC1A, ARPC2, ARPC3, ARPC4, ARPC5, ARRB1, ARRB2, AVP, AVPR2, BIN1, BTC, BUD31, CBL, CCDC12, CD3D, CD3G, CD4, CETN1, CFTR, CHL1, CHRM2, CLTA, CLTB, CLTC, CLTCL1, CRNKL1, CTTN, CWC22, CWC27, DAB2, DHX16, DNAJC6, DNM2, DVL2, EGF, EGFR, EIF4A3, EIF4G1, EPGN, EPN1, EPN2, EPS15, EPS15L1, EREG, FKBP4, FKBP5, FNBP1, FNBP1L, FZD4, GAK, GFAP, GPKOW, GRB2, HBB, HBEGF, HDAC6, HGS, HIP1, HIP1R, HSP90AA1, HSP90AB1, HSPB1, IFT88, IGF2R, IL7R, ISY1, ITSN1, KIAA0319, LAMP2, LDLR, LDLRAP1, LRP2, M6PR, NECAP1, OCRL, PABPC1, PACSIN2, PARK7, PCNT, PICALM, PLIN2, PLIN3, PPIE, PPIL1, PPIL2, PPIL3, PRCC, RBM22, REPS1, REPS2, RNASE1, RNF113A, RPS27A, SCARB2, SGIP1, SH3GL2, SH3KBP1, SIRT1, SLC18A3, SLC2A8, SNW1, SNX9, STAM, STAM2, STIP1, STON2, SYNJ1, SYNJ2, SYT1, SYT2, SYT9, TF, TFRC, TGFA, TGOLN2, TRIP10, UBA52, UBB, UBC, VAMP2, VAMP3, VAMP4, VAMP7, VAMP8, WASL, WNT5A, XAB2, ZNF830.
HSPA8 is functionally linked, without direction, to [same complex] BCAS2, CCAR1, CD2BP2, CDC5L, CENPS, CENPX, CLP1, CPSF1, CPSF2, CPSF3, CPSF4, CPSF6, CPSF7, CSTF1, CSTF2, CSTF2T, CSTF3, CTNNBL1, CWC15, DNAJB1, DNAJC5, DNAJC8, ELAVL1, ELAVL2, FAAP100, FAAP20, FAAP24, FANCA, FANCB, FANCC, FANCE, FANCF, FANCG, FANCL, FANCM, FIP1L1, GAD1, GAD2, HNRNPA0, HNRNPUL1, NUDT21, PABPN1, PAPOLA, PCF11, PLRG1, PRPF19, RAB3A, RBM5, SLC32A1, SUGP1, SYMPK, WDR33.
HSPA8 is functionally linked, without direction, to [same reaction] ADAR, DNAJC3, DUS2, NCK1, NPM1, SNCB, SPHK1, STAT1, STAT3, TARBP2, TOR2A.
HSPA8 is functionally linked, without direction, to [shared input] AP1B1, AP1G1, AP1M1, AP1M2, AP1S1, AP1S2, AP1S3, PTGES3.
HSPA8 is inhibited by (-) [inhibition] CCAR2.